Reaction catalysed:
- (S)-4-hydroxy-2-oxopentanoate = (2Z)-2-hydroxypenta-2,4-dienoate + H2O
Rhea reactions: (S)-4-hydroxy-2-oxopentanoate = (2Z)-2-hydroxypenta-2,4-dienoate + H2O (RHEA:22580)
Cofactors recorded on its proteins: a divalent metal cation (22), Mg(2+) (2), Mn(2+) (2)
Pathways recorded on its proteins:
- Aromatic compound metabolism; 3-phenylpropanoate degradation (23)
- Aromatic compound metabolism; catechol degradation (1)

Swiss-Prot proteins (25 in 21 organisms):
- Azotobacter vinelandii (strain DJ / ATCC BAA-1303): mhpD (C1DRI8)
- Burkholderia vietnamiensis (strain G4 / LMG 22486) (Burkholderia cepacia (strain R1808)): mhpD (A4JPX9)
- Comamonas testosteroni (Pseudomonas testosteroni): mhpD (Q9S156)
- Dechloromonas aromatica (strain RCB): mhpD1 (Q47HM0), mhpD2 (Q47GC8)
- Escherichia coli (strain 55989 / EAEC): mhpD (B7L506)
- Escherichia coli (strain K12): mhpD (P77608)
- Escherichia coli (strain SMS-3-5 / SECEC): mhpD (B1LIN5)
- Escherichia coli O139:H28 (strain E24377A / ETEC): mhpD (A7ZI97)
- Escherichia coli O157:H7: mhpD (Q8XEC1)
- Escherichia coli O157:H7 (strain EC4115 / EHEC): mhpD (B5Z2Q5)
- Escherichia coli O17:K52:H18 (strain UMN026 / ExPEC): mhpD (B7N8Q7)
- Escherichia coli O7:K1 (strain IAI39 / ExPEC): mhpD (B7NK05)
- Escherichia coli O8 (strain IAI1): mhpD (B7M2Z8)
- Escherichia coli O81 (strain ED1a): mhpD (B7MPB7)
- Escherichia coli O9:H4 (strain HS): mhpD (A7ZWZ7)
- Klebsiella pneumoniae subsp. pneumoniae (strain ATCC 700721 / MGH 78578): mhpD (A6TAC6)
- Paraburkholderia phymatum (strain DSM 17167 / CIP 108236 / LMG 21445 / STM815) (Burkholderia phymatum): mhpD (B2JQV8)
- Paraburkholderia xenovorans (strain LB400): mhpD (Q13VU0)
- Pseudomonas putida (Arthrobacter siderocapsulatus): mhpD1 (Q400K2), mhpD2 (Q49KF9), mhpD3 (Q706S1), xylJ (P23107)
- Pseudomonas sp: amnF (Q9KWS4)
- Shigella sonnei (strain Ss046): mhpD (Q3Z556)

This is EC 4.2.1.80, 2-oxopent-4-enoate hydratase.
Other names: 2-keto-4-pentenoate hydratase; OEH
Class: Lyases (EC 4.-.-.-) > Carbon-oxygen lyases (EC 4.2.-.-) > Hydro-lyases (EC 4.2.1.-)
Comments:
- The enzyme is involved in the catechol meta-cleavage pathway, a major mechanism for degradation of aromatic compounds.
- Also acts, more slowly, on cis-2-oxohex-4-enoate, but not on the trans-isomer.
- The enzyme was named when it was thought that the substrate is 2-oxopent-4-enoate.
- However, it was later found that the actual substrate is its tautomer (2Z)-2-hydroxypenta-2,4-dienoate.
- In some organisms the enzyme forms a complex with EC 4.1.1.77.
